flavin biosynthesis I (bacteria and plants)

Organism: Escherichia coli K-12 MG1655
Source: EcoCyc 27.1

Reaction steps:
1. 4 H2O + GTP => 3 H+ + 2 phosphate + 2,5-diamino-6-(5-phospho-D-ribosylamino)pyrimidin-4(3H)-one + formate (EC 3.5.4.25; GTP-CYCLOHYDRO-II-RXN)
   enzyme: GTP cyclohydrolase II, encoded by ribA (b1277); cofactors: Zn2+, Mg2+; inhibited by XTP, diphosphate (competitive), guanosine tetraphosphate; Km 8-oxo-dGTP 30 µM, 8-oxo-GTP 21 µM, GTP 29 µM, GTP 41 µM; kcat 8-oxo-dGTP 0.198333 /s, 8-oxo-GTP 0.0666667 /s, GTP 0.02 /s, GTP 0.064 /s; evidence: experimental, PMID 8320220, 11301327, 11553632, 12392559, 9756871, 34569786. Note: The enzyme was originally purified from E. coli B [PMID 235552].   The reaction kinetics deviate from standard Michaelis-Menten kinetics and are best described by subunit cooperativity with a Hill coefficient of 1.33 [PMID 11301327].
2. H+ + H2O + 2,5-diamino-6-(5-phospho-D-ribosylamino)pyrimidin-4(3H)-one => 5-amino-6-(5-phospho-D-ribosylamino)uracil + ammonium (EC 3.5.4.26; RIBOFLAVINSYNDEAM-RXN)
   enzyme: diaminohydroxyphosphoribosylaminopyrimidine deaminase, encoded by ribD (b0414); Km 2,5-diamino-6-(5-phospho-D-ribosylamino)pyrimidin-4(3H)-one 1300 µM; evidence: experimental, PMID 9068650, 18500821. Note: The enzyme was fist partially purified from E. coli B [PMID 30756].
3. 5-amino-6-(5-phospho-D-ribosylamino)uracil + NADPH + H+ => 5-amino-6-(5-phospho-D-ribitylamino)uracil + NADP+ (EC 1.1.1.193; RIBOFLAVINSYNREDUC-RXN)
   enzyme: 5-amino-6-(5-phosphoribosylamino)uracil reductase, encoded by ribD (b0414); inhibited by isoniazid-NADP (competitive), isoniazid-NADP (uncompetitive); Km 5-amino-6-(5-phospho-D-ribosylamino)uracil 37 µM, NADPH 20 µM; evidence: experimental, PMID 9068650, 18500821. Note: The enzyme was fist partially purified from E. coli B [PMID 30756].  Earlier experiments indicated that the enzyme has approximately equal activity using NADPH or NADH as substrates [PMID 9068650], while recent studies showed that NADH is a poor substrate [PMID 18500821].
4. 5-amino-6-(5-phospho-D-ribitylamino)uracil + H2O => 5-amino-6-(D-ribitylamino)uracil + phosphate (EC 3.1.3.104; RIBOPHOSPHAT-RXN)
   enzyme: 5-amino-6-(5-phospho-D-ribitylamino)uracil phosphatase, encoded by ybjI (b0844); cofactors: Mg2+; Km 5-amino-6-(5-phospho-D-ribitylamino)uracil 70 µM; evidence: experimental, PMID 24123841
   enzyme: 5-amino-6-(5-phospho-D-ribitylamino)uracil phosphatase, encoded by yigB (b3812); cofactors: Mg2+; Km 5-amino-6-(5-phospho-D-ribitylamino)uracil 20 µM; evidence: experimental, PMID 24123841
5. D-ribulose 5-phosphate => H+ + 1-deoxy-L-glycero-tetrulose 4-phosphate + formate (EC 4.1.99.12; DIOHBUTANONEPSYN-RXN)
   enzyme: 3,4-dihydroxy-2-butanone-4-phosphate synthase, encoded by ribB (b3041); cofactors: Mg2+; evidence: experimental, PMID 1597419
6. 5-amino-6-(D-ribitylamino)uracil + 1-deoxy-L-glycero-tetrulose 4-phosphate => H+ + 6,7-dimethyl-8-(1-D-ribityl)lumazine + phosphate + 2 H2O (EC 2.5.1.78; LUMAZINESYN-RXN)
   enzyme: 6,7-dimethyl-8-ribityllumazine synthase, encoded by ribE (b0415); Km 5-amino-6-(D-ribitylamino)uracil 4.2 µM, 1-deoxy-L-glycero-tetrulose 4-phosphate 62 µM; evidence: experimental, PMID 8969176. Note: The enzyme requires no cofactors for activity [PMID 8969176].
   follows step 4
7. H+ + 2 6,7-dimethyl-8-(1-D-ribityl)lumazine => 5-amino-6-(D-ribitylamino)uracil + riboflavin (EC 2.5.1.9; RIBOFLAVIN-SYN-RXN)
   enzyme: riboflavin synthase, encoded by ribC (b1662); kcat 6,7-dimethyl-8-(1-D-ribityl)lumazine 0.267 /s; evidence: experimental, PMID 9022701, 11278450, 11404482, 14504292. Note: Experiments in [PMID 13944007] were performed with enzyme from E. coli W (ATCC 9637).
8. riboflavin + ATP => H+ + FMN + ADP (EC 2.7.1.26; RIBOFLAVINKIN-RXN)
   enzyme: riboflavin kinase, encoded by ribF (b0025); evidence: experimental, PMID 9473052
9. FMN + ATP + H+ <=> FAD + diphosphate (EC 2.7.7.2; FADSYN-RXN)
   enzyme: FMN adenylyltransferase, encoded by ribF (b0025); evidence: experimental, PMID 9473052

Genes (8): ribA, ribD, ybjI, yigB, ribB, ribE, ribC, ribF

Identifier: RIBOSYN2-PWY
Synonyms: riboflavin, FMN and FAD biosynthesis; vitamin B2 biosynthesis
Pathway class: Flavin Biosynthesis
Evidence: experimental

Summary:
Riboflavin is the precursor for the essential flavin cofactors FMN and FAD, which are used in a wide variety of redox reactions. Riboflavin is also known as vitamin B2, because it is an essential nutrient and can not be synthesized by mammals.

The riboflavin biosynthesis pathway and its enzymes are not yet entirely understood. Enzymes catalyzing the dephosphorylation of 5-amino-6-(5-phospho-D-ribitylamino)uracil were long unknown, and only recently at least two enzymes were shown to catalyze this reaction [PMID 24123841]. The only experimental data on the bifunctional enzyme catalyzing both the riboflavin kinase reaction, generating FMN from riboflavin, and the FMN adenylyltransferase reaction, generating FAD from FMN, have been published in a patent application.

Reviews: [PMID 10940330]
